POU2AF1: pathway-derived functional interactions
Reactome functional interaction network. Organism: Homo sapiens.

- POU2AF1 is acted on by [expression control] EP300, POU2F1, POU2F2.